folate polyglutamylation (BRENDA pathway; reactions matched in BKMS-react)

1. ATP + tetrahydropteroyl-[gamma-Glu]n + L-glutamate = ADP + phosphate + tetrahydropteroyl-[gamma-Glu]n+1
   enzyme: tetrahydrofolate synthase (EC 6.3.2.17) [Homo sapiens FPGS; Mus musculus Fpgs; Saccharomyces cerevisiae S288C RMA1, MET7; Escherichia coli K-12 folC; Arabidopsis thaliana FPGS1, FPGS2, FPGS3; Bacillus subtilis subsp. subtilis str. 168 folC]
   note: natural substrates
   ids: KEGG R04241; MetaCyc FOLYLPOLYGLUTAMATESYNTH-RXN; BRENDA BR109
Gene names in square brackets are Swiss-Prot proteins with that EC number.